SSF1 (SGD:S000001108)
GO-CAM causal activity model. Organism: Saccharomyces cerevisiae S288C.

Annotated activities:
- SSF1 acts in ribosomal large subunit assembly [PMID 11864606]
- SSF1 acts in regulation of cell size [PMID 12089449]
- SSF1 acts in maturation of LSU-rRNA from tricistronic rRNA transcript (SSU-rRNA, 5.8S rRNA, LSU-rRNA) [PMID 11864607]
- SSF1 has rRNA binding [PMID 11864606]
Other statements:
- SSF1 (located in nucleolus) [PMID 9611192]
- SSF1 (part of preribosome, large subunit precursor) [PMID 11864607]